Reaction: 5'-deoxyadenosine + Vitamin B12r + N-Acetylbialaphos + L-methionine = S-adenosyl-L-methionine + N-Acetyldemethylphosphinothricin tripeptide + Methylcobalamin + e(-)
Not balanced or not checked.
Compounds:
- 5'-deoxyadenosine (MNXM1103313; chebi:17319), C10H13N5O3, charge 0, SMILES C[C@H]1O[C@@H](N2C=NC3=C2N=CN=C3N)[C@H](O)[C@@H]1O
- Vitamin B12r (MNXM1104738; seedM:cpd00423), C62H87CoN13O14P, charge -1, SMILES CC1=C(C)C=C2C(=C1)N1C=[N+]2[C@H]2O[C@H](CO)[C@@H](OP(=O)([O-])O[C@H](C)CNC(=O)CC[C@@]3(C)C4=C(C)C5=[N+]6C(=CC7=C(CCC(N)=O)[C@](C)(CC(N)=O)C8=C(C)C9=[N+]%10[C@@](C)([C@@H]([C@@H]3CC(N)=O)N4[Co-3]16%10N78)[C@@](C)(CC(N)=O)[C@@H]9CCC(N)=O)C(C)(C)[C@@H]5CCC(N)=O)[C@H]2O
- N-Acetylbialaphos (MNXM5233; chebi:81407), C13H24N3O7P, charge 0, SMILES CC(=O)N[C@@H](CCP(C)(=O)O)C(=O)N[C@@H](C)C(=O)N[C@@H](C)C(=O)O
- L-methionine (MNXM738804; chebi:57844), C5H11NO2S, charge 0, SMILES CSCC[C@H]([NH3+])C(=O)[O-]
- S-adenosyl-L-methionine (MNXM1363767; chebi:59789), C15H23N6O5S, charge 1, SMILES C[S+](CC[C@H]([NH3+])C(=O)[O-])C[C@H]1O[C@@H](N2C=NC3=C2N=CN=C3N)[C@H](O)[C@@H]1O
- N-Acetyldemethylphosphinothricin tripeptide (MNXM5835; chebi:81406), C12H22N3O7P, charge 0, SMILES CC(=O)N[C@@H](CC[PH](=O)O)C(=O)N[C@@H](C)C(=O)N[C@@H](C)C(=O)O
- Methylcobalamin (MNXM727391; seedM:cpd12878), C63H90CoN13O14P, charge -1, SMILES CC1=C(C)C=C2C(=C1)N1C=[N+]2[C@H]2O[C@H](CO)[C@@H](OP(=O)([O-])O[C@H](C)CNC(=O)CC[C@@]3(C)C4=C(C)C5=[N+]6C(=CC7=C(CCC(N)=O)[C@](C)(CC(N)=O)C8=C(C)C9=[N+]%10[C@@](C)([C@@H]([C@@H]3CC(N)=O)N4[Co-3]16%10(C)N78)[C@@](C)(CC(N)=O)[C@@H]9CCC(N)=O)C(C)(C)[C@@H]5CCC(N)=O)[C@H]2O
- e(-) (MNXM861; chebi:10545)

The same reaction in each source database:
- KEGG: N-Acetyldemethylphosphinothricin tripeptide + Methylcobalamin + S-Adenosyl-L-methionine + H+ + e- <=> N-Acetylbialaphos + Cob(II)alamin + 5'-Deoxyadenosine + L-Methionine
- ModelSEED: S-Adenosyl-L-methionine + e- + Methylcobalamin + N-Acetyldemethylphosphinothricin tripeptide = L-Methionine + Vitamin B12r + 5'-Deoxyadenosine + N-Acetylbialaphos

Names: methylcobalamin:N-acetyldemethylphosphinothricin-tripeptide P-methyltransferase; R08875; methylcobalamin:N-acetyldemethylphosphinothricin-tripeptideP-methyltransferase; N-acetyl-demethylphosphinothricin P-methyltransferase
EC numbers: 2.1.1.326 (N-acetyl-demethylphosphinothricin P-methyltransferase)
Source identifiers: KEGG R08875, ModelSEED rxn14352
MetaNetX MNXR112367
